ADRB2: innate immunity interactions
Curated in InnateDB. Organism: Homo sapiens.

ADRB2 interacts with ACAD9 (physical association). affinity chromatography technology, epithelial cell, embryonic kidney cell line, PMID 23798571
ADRB2 interacts with ACSL3 (physical association). affinity chromatography technology, epithelial cell, embryonic kidney cell line, PMID 23798571
ADRB2 interacts with ACTG1 (physical association). affinity chromatography technology, epithelial cell, embryonic kidney cell line, PMID 23798571
ADRB2 interacts with AGK (physical association). affinity chromatography technology, epithelial cell, embryonic kidney cell line, PMID 23798571
ADRB2 interacts with AGPS (physical association). affinity chromatography technology, epithelial cell, embryonic kidney cell line, PMID 23798571
ADRB2 interacts with AIFM1 (physical association). coimmunoprecipitation, epithelial cell, embryonic kidney cell line, PMID 23798571; affinity chromatography technology, PMID 23798571
ADRB2 interacts with AKAP5 (physical association). coimmunoprecipitation, epithelial cell, embryonic kidney cell line, PMID 10753752
ADRB2 interacts with ALDH18A1 (physical association). coimmunoprecipitation, epithelial cell, embryonic kidney cell line, PMID 23798571; affinity chromatography technology, PMID 23798571
ADRB2 interacts with ALDH1B1 (physical association). affinity chromatography technology, epithelial cell, embryonic kidney cell line, PMID 23798571
ADRB2 interacts with ALDH3A2 (physical association). affinity chromatography technology, epithelial cell, embryonic kidney cell line, PMID 23798571
ADRB2 interacts with AMFR (physical association). affinity chromatography technology, epithelial cell, embryonic kidney cell line, PMID 23798571
ADRB2 interacts with ATP1A1 (physical association). coimmunoprecipitation, epithelial cell, embryonic kidney cell line, PMID 23798571; affinity chromatography technology, PMID 23798571
ADRB2 interacts with ATP2A2 (physical association). affinity chromatography technology, epithelial cell, embryonic kidney cell line, PMID 23798571
ADRB2 interacts with ATP2B4 (physical association). coimmunoprecipitation, epithelial cell, embryonic kidney cell line, PMID 23798571; affinity chromatography technology, PMID 23798571
ADRB2 interacts with ATP2C1 (physical association). affinity chromatography technology, epithelial cell, embryonic kidney cell line, PMID 23798571
ADRB2 interacts with ATP5A1 (physical association). affinity chromatography technology, epithelial cell, embryonic kidney cell line, PMID 23798571
ADRB2 interacts with ATP5B (physical association). affinity chromatography technology, epithelial cell, embryonic kidney cell line, PMID 23798571
ADRB2 interacts with ATP5C1 (physical association). affinity chromatography technology, epithelial cell, embryonic kidney cell line, PMID 23798571
ADRB2 interacts with ATP5F1 (physical association). affinity chromatography technology, epithelial cell, embryonic kidney cell line, PMID 23798571
ADRB2 interacts with ATP5H (physical association). affinity chromatography technology, epithelial cell, embryonic kidney cell line, PMID 23798571
ADRB2 interacts with ATP5L (physical association). affinity chromatography technology, epithelial cell, embryonic kidney cell line, PMID 23798571
ADRB2 interacts with ATP5O (physical association). coimmunoprecipitation, epithelial cell, embryonic kidney cell line, PMID 23798571
ADRB2 interacts with C1QBP (physical association). affinity chromatography technology, epithelial cell, embryonic kidney cell line, PMID 23798571
ADRB2 interacts with CANX (physical association). affinity chromatography technology, epithelial cell, embryonic kidney cell line, PMID 23798571
ADRB2 interacts with CCT5 (physical association). affinity chromatography technology, epithelial cell, embryonic kidney cell line, PMID 23798571
ADRB2 interacts with CNNM3 (physical association). affinity chromatography technology, epithelial cell, embryonic kidney cell line, PMID 23798571
ADRB2 interacts with COMT (physical association). affinity chromatography technology, epithelial cell, embryonic kidney cell line, PMID 23798571
ADRB2 interacts with DAD1 (physical association). affinity chromatography technology, epithelial cell, embryonic kidney cell line, PMID 23798571
ADRB2 interacts with DDOST (physical association). coimmunoprecipitation, epithelial cell, embryonic kidney cell line, PMID 23798571
ADRB2 interacts with DDX39A (physical association). coimmunoprecipitation, epithelial cell, embryonic kidney cell line, PMID 23798571
ADRB2 interacts with DLAT (physical association). affinity chromatography technology, epithelial cell, embryonic kidney cell line, PMID 23798571
ADRB2 interacts with DNAJB11 (physical association). coimmunoprecipitation, epithelial cell, embryonic kidney cell line, PMID 23798571; affinity chromatography technology, PMID 23798571
ADRB2 interacts with DSG2 (physical association). affinity chromatography technology, epithelial cell, embryonic kidney cell line, PMID 23798571
ADRB2 interacts with DYNC1H1 (physical association). coimmunoprecipitation, epithelial cell, embryonic kidney cell line, PMID 23798571
ADRB2 interacts with EEF1A1 (physical association). coimmunoprecipitation, epithelial cell, embryonic kidney cell line, PMID 23798571; affinity chromatography technology, PMID 23798571
ADRB2 interacts with EEF1B2 (physical association). coimmunoprecipitation, epithelial cell, embryonic kidney cell line, PMID 23798571; affinity chromatography technology, PMID 23798571
ADRB2 interacts with EEF1D (physical association). coimmunoprecipitation, epithelial cell, embryonic kidney cell line, PMID 23798571; affinity chromatography technology, PMID 23798571
ADRB2 interacts with EEF1G (physical association). coimmunoprecipitation, epithelial cell, embryonic kidney cell line, PMID 23798571; affinity chromatography technology, PMID 23798571
ADRB2 interacts with EEF2 (physical association). coimmunoprecipitation, epithelial cell, embryonic kidney cell line, PMID 23798571; affinity chromatography technology, PMID 23798571
ADRB2 interacts with EIF2B1 (physical association). coimmunoprecipitation, epithelial cell, embryonic kidney cell line, PMID 9235896; anti tag coimmunoprecipitation, epithelial cell, embryonic kidney cell line, PMID 9235896; pull down, PMID 9235896
ADRB2 interacts with EIF4A1 (physical association). coimmunoprecipitation, epithelial cell, embryonic kidney cell line, PMID 23798571; affinity chromatography technology, PMID 23798571
ADRB2 interacts with ETFB (physical association). coimmunoprecipitation, epithelial cell, embryonic kidney cell line, PMID 23798571; affinity chromatography technology, PMID 23798571
ADRB2 interacts with FKBP8 (physical association). coimmunoprecipitation, epithelial cell, embryonic kidney cell line, PMID 23798571; affinity chromatography technology, PMID 23798571
ADRB2 interacts with GAPDH (physical association). coimmunoprecipitation, epithelial cell, embryonic kidney cell line, PMID 23798571; affinity chromatography technology, PMID 23798571
ADRB2 interacts with GCDH (physical association). coimmunoprecipitation, epithelial cell, embryonic kidney cell line, PMID 23798571; affinity chromatography technology, PMID 23798571
ADRB2 interacts with GFM1 (physical association). coimmunoprecipitation, epithelial cell, embryonic kidney cell line, PMID 23798571; affinity chromatography technology, PMID 23798571
ADRB2 interacts with GNAI3 (physical association). coimmunoprecipitation, epithelial cell, embryonic kidney cell line, PMID 23798571; affinity chromatography technology, PMID 23798571
ADRB2 interacts with GNB2L1 (physical association). coimmunoprecipitation, epithelial cell, embryonic kidney cell line, PMID 23798571; affinity chromatography technology, PMID 23798571; affinity chromatography technology, PMID 24561123
ADRB2 interacts with GPRASP1 (physical association). pull down, PMID 15452121
ADRB2 interacts with HADHB (physical association). coimmunoprecipitation, epithelial cell, embryonic kidney cell line, PMID 23798571; affinity chromatography technology, PMID 23798571
ADRB2 interacts with HLA-C (physical association). coimmunoprecipitation, epithelial cell, embryonic kidney cell line, PMID 23798571; affinity chromatography technology, PMID 23798571
ADRB2 interacts with HNRNPA2B1 (physical association). coimmunoprecipitation, epithelial cell, embryonic kidney cell line, PMID 23798571; affinity chromatography technology, PMID 23798571
ADRB2 interacts with HNRNPF (physical association). coimmunoprecipitation, epithelial cell, embryonic kidney cell line, PMID 23798571; affinity chromatography technology, PMID 23798571
ADRB2 interacts with HNRNPH1 (physical association). coimmunoprecipitation, epithelial cell, embryonic kidney cell line, PMID 23798571; affinity chromatography technology, PMID 23798571
ADRB2 interacts with HNRNPH2 (physical association). coimmunoprecipitation, epithelial cell, embryonic kidney cell line, PMID 23798571
ADRB2 interacts with HNRNPK (physical association). coimmunoprecipitation, epithelial cell, embryonic kidney cell line, PMID 23798571; affinity chromatography technology, PMID 23798571
ADRB2 interacts with HNRNPU (physical association). coimmunoprecipitation, epithelial cell, embryonic kidney cell line, PMID 23798571; affinity chromatography technology, PMID 23798571
ADRB2 interacts with HSD17B12 (physical association). coimmunoprecipitation, epithelial cell, embryonic kidney cell line, PMID 23798571; affinity chromatography technology, PMID 23798571
ADRB2 interacts with HSD17B4 (physical association). coimmunoprecipitation, epithelial cell, embryonic kidney cell line, PMID 23798571; affinity chromatography technology, PMID 23798571
ADRB2 interacts with HSDL2 (physical association). coimmunoprecipitation, epithelial cell, embryonic kidney cell line, PMID 23798571; affinity chromatography technology, PMID 23798571
ADRB2 interacts with HSP90B1 (physical association). coimmunoprecipitation, epithelial cell, embryonic kidney cell line, PMID 23798571; affinity chromatography technology, PMID 23798571
ADRB2 interacts with HSPA5 (physical association). coimmunoprecipitation, epithelial cell, embryonic kidney cell line, PMID 23798571; affinity chromatography technology, PMID 23798571
ADRB2 interacts with HSPA8 (physical association). coimmunoprecipitation, epithelial cell, embryonic kidney cell line, PMID 23798571
ADRB2 interacts with HSPA9 (physical association). coimmunoprecipitation, epithelial cell, embryonic kidney cell line, PMID 23798571; affinity chromatography technology, PMID 23798571
ADRB2 interacts with IARS2 (physical association). coimmunoprecipitation, epithelial cell, embryonic kidney cell line, PMID 23798571
ADRB2 interacts with IDH2 (physical association). coimmunoprecipitation, epithelial cell, embryonic kidney cell line, PMID 23798571; affinity chromatography technology, PMID 23798571
ADRB2 interacts with IDH3A (physical association). coimmunoprecipitation, epithelial cell, embryonic kidney cell line, PMID 23798571; affinity chromatography technology, PMID 23798571
ADRB2 interacts with IDH3B (physical association). coimmunoprecipitation, epithelial cell, embryonic kidney cell line, PMID 23798571; affinity chromatography technology, PMID 23798571
ADRB2 interacts with IDH3G (physical association). coimmunoprecipitation, epithelial cell, embryonic kidney cell line, PMID 23798571; affinity chromatography technology, PMID 23798571
ADRB2 interacts with ILVBL (physical association). coimmunoprecipitation, epithelial cell, embryonic kidney cell line, PMID 23798571; affinity chromatography technology, PMID 23798571
ADRB2 interacts with KCNJ3 (physical association). affinity chromatography technology, PMID 12297500; coimmunoprecipitation, epithelial cell, embryonic kidney cell line, PMID 12297500
ADRB2 interacts with KCNJ5 (physical association). affinity chromatography technology, PMID 12297500; coimmunoprecipitation, epithelial cell, embryonic kidney cell line, PMID 12297500
ADRB2 interacts with KCNJ6 (physical association). coimmunoprecipitation, epithelial cell, embryonic kidney cell line, PMID 12297500
ADRB2 interacts with KPNB1 (physical association). coimmunoprecipitation, epithelial cell, embryonic kidney cell line, PMID 23798571; affinity chromatography technology, PMID 23798571
ADRB2 interacts with KRT1 (physical association). coimmunoprecipitation, epithelial cell, embryonic kidney cell line, PMID 23798571; affinity chromatography technology, PMID 23798571
ADRB2 interacts with KRT10 (physical association). coimmunoprecipitation, epithelial cell, embryonic kidney cell line, PMID 23798571; affinity chromatography technology, PMID 23798571
ADRB2 interacts with KRT2 (physical association). coimmunoprecipitation, epithelial cell, embryonic kidney cell line, PMID 23798571; affinity chromatography technology, PMID 23798571
ADRB2 interacts with KRT5 (physical association). coimmunoprecipitation, epithelial cell, embryonic kidney cell line, PMID 23798571; affinity chromatography technology, PMID 23798571
ADRB2 interacts with KRT9 (physical association). coimmunoprecipitation, epithelial cell, embryonic kidney cell line, PMID 23798571; affinity chromatography technology, PMID 23798571
ADRB2 interacts with LMNB1 (physical association). coimmunoprecipitation, epithelial cell, embryonic kidney cell line, PMID 23798571; affinity chromatography technology, PMID 23798571
ADRB2 interacts with LONP1 (physical association). coimmunoprecipitation, epithelial cell, embryonic kidney cell line, PMID 23798571; affinity chromatography technology, PMID 23798571
ADRB2 interacts with LPCAT1 (physical association). affinity chromatography technology, epithelial cell, embryonic kidney cell line, PMID 23798571
ADRB2 interacts with LRPPRC (physical association). coimmunoprecipitation, epithelial cell, embryonic kidney cell line, PMID 23798571; affinity chromatography technology, PMID 23798571
ADRB2 interacts with MCCC2 (physical association). coimmunoprecipitation, epithelial cell, embryonic kidney cell line, PMID 23798571; affinity chromatography technology, PMID 23798571
ADRB2 interacts with MRPL12 (physical association). coimmunoprecipitation, epithelial cell, embryonic kidney cell line, PMID 23798571; affinity chromatography technology, PMID 23798571
ADRB2 interacts with MTHFD1 (physical association). coimmunoprecipitation, epithelial cell, embryonic kidney cell line, PMID 23798571; affinity chromatography technology, PMID 23798571
ADRB2 interacts with MTHFD1L (physical association). coimmunoprecipitation, epithelial cell, embryonic kidney cell line, PMID 23798571; affinity chromatography technology, PMID 23798571
ADRB2 interacts with NDUFA4 (physical association). coimmunoprecipitation, epithelial cell, embryonic kidney cell line, PMID 23798571; affinity chromatography technology, PMID 23798571
ADRB2 interacts with NDUFA5 (physical association). coimmunoprecipitation, epithelial cell, embryonic kidney cell line, PMID 23798571; affinity chromatography technology, PMID 23798571
ADRB2 interacts with NDUFS2 (physical association). coimmunoprecipitation, epithelial cell, embryonic kidney cell line, PMID 23798571; affinity chromatography technology, PMID 23798571
ADRB2 interacts with NDUFS3 (physical association). coimmunoprecipitation, epithelial cell, embryonic kidney cell line, PMID 23798571; affinity chromatography technology, PMID 23798571
ADRB2 interacts with NDUFV1 (physical association). coimmunoprecipitation, epithelial cell, embryonic kidney cell line, PMID 23798571; affinity chromatography technology, PMID 23798571
ADRB2 interacts with NPLOC4 (physical association). coimmunoprecipitation, epithelial cell, embryonic kidney cell line, PMID 23798571; affinity chromatography technology, PMID 23798571
ADRB2 interacts with NSF (physical association). coimmunoprecipitation, epithelial cell, embryonic kidney cell line, PMID 23798571; affinity chromatography technology, PMID 23798571
ADRB2 interacts with NUP155 (physical association). coimmunoprecipitation, epithelial cell, embryonic kidney cell line, PMID 23798571; affinity chromatography technology, PMID 23798571
ADRB2 interacts with NUP210 (physical association). coimmunoprecipitation, epithelial cell, embryonic kidney cell line, PMID 23798571; affinity chromatography technology, PMID 23798571
ADRB2 interacts with NUP93 (physical association). coimmunoprecipitation, epithelial cell, embryonic kidney cell line, PMID 23798571; affinity chromatography technology, PMID 23798571
ADRB2 interacts with OAT (physical association). coimmunoprecipitation, epithelial cell, embryonic kidney cell line, PMID 23798571; affinity chromatography technology, PMID 23798571
ADRB2 interacts with OPRD1 (physical association). affinity chromatography technology, PMID 11278447; coimmunoprecipitation, epithelial cell, embryonic kidney cell line, PMID 11278447
ADRB2 interacts with PC (physical association). coimmunoprecipitation, epithelial cell, embryonic kidney cell line, PMID 23798571; affinity chromatography technology, PMID 23798571
ADRB2 interacts with PCBP1 (physical association). coimmunoprecipitation, epithelial cell, embryonic kidney cell line, PMID 23798571; affinity chromatography technology, PMID 23798571
ADRB2 interacts with PCBP2 (physical association). coimmunoprecipitation, epithelial cell, embryonic kidney cell line, PMID 23798571; affinity chromatography technology, PMID 23798571
ADRB2 interacts with PDHA1 (physical association). coimmunoprecipitation, epithelial cell, embryonic kidney cell line, PMID 23798571; affinity chromatography technology, PMID 23798571
ADRB2 interacts with PDHB (physical association). coimmunoprecipitation, epithelial cell, embryonic kidney cell line, PMID 23798571; affinity chromatography technology, PMID 23798571
ADRB2 interacts with PDIA6 (physical association). coimmunoprecipitation, epithelial cell, embryonic kidney cell line, PMID 23798571; affinity chromatography technology, PMID 23798571
ADRB2 interacts with PGRMC1 (physical association). coimmunoprecipitation, epithelial cell, embryonic kidney cell line, PMID 23798571; affinity chromatography technology, PMID 23798571
ADRB2 interacts with PHB2 (physical association). coimmunoprecipitation, epithelial cell, embryonic kidney cell line, PMID 23798571; affinity chromatography technology, PMID 23798571
ADRB2 interacts with PON2 (physical association). coimmunoprecipitation, epithelial cell, embryonic kidney cell line, PMID 23798571; affinity chromatography technology, PMID 23798571
ADRB2 interacts with PRKACA (physical association). coimmunoprecipitation, epithelial cell, embryonic kidney cell line, PMID 10753752
ADRB2 interacts with RAB18 (physical association). coimmunoprecipitation, epithelial cell, embryonic kidney cell line, PMID 23798571; affinity chromatography technology, PMID 23798571
ADRB2 interacts with RAN (physical association). coimmunoprecipitation, epithelial cell, embryonic kidney cell line, PMID 23798571; affinity chromatography technology, PMID 23798571
ADRB2 interacts with RANBP2 (physical association). coimmunoprecipitation, epithelial cell, embryonic kidney cell line, PMID 23798571; affinity chromatography technology, PMID 23798571
ADRB2 interacts with RPLP1 (physical association). coimmunoprecipitation, epithelial cell, embryonic kidney cell line, PMID 23798571; affinity chromatography technology, PMID 23798571
ADRB2 interacts with RPN1 (physical association). coimmunoprecipitation, epithelial cell, embryonic kidney cell line, PMID 23798571; affinity chromatography technology, PMID 23798571
ADRB2 interacts with RPN2 (physical association). coimmunoprecipitation, epithelial cell, embryonic kidney cell line, PMID 23798571; affinity chromatography technology, PMID 23798571
ADRB2 interacts with RPS5 (physical association). coimmunoprecipitation, epithelial cell, embryonic kidney cell line, PMID 23798571; affinity chromatography technology, PMID 23798571
ADRB2 interacts with SDHA (physical association). coimmunoprecipitation, epithelial cell, embryonic kidney cell line, PMID 23798571
ADRB2 interacts with SEC22B (physical association). coimmunoprecipitation, epithelial cell, embryonic kidney cell line, PMID 23798571; affinity chromatography technology, PMID 23798571
ADRB2 interacts with SEC61A1 (physical association). coimmunoprecipitation, epithelial cell, embryonic kidney cell line, PMID 23798571; affinity chromatography technology, PMID 23798571
ADRB2 interacts with SERPINH1 (physical association). coimmunoprecipitation, epithelial cell, embryonic kidney cell line, PMID 23798571; affinity chromatography technology, PMID 23798571
ADRB2 interacts with SHMT2 (physical association). coimmunoprecipitation, epithelial cell, embryonic kidney cell line, PMID 23798571; affinity chromatography technology, PMID 23798571
ADRB2 interacts with SLC1A5 (physical association). coimmunoprecipitation, epithelial cell, embryonic kidney cell line, PMID 23798571; affinity chromatography technology, PMID 23798571
ADRB2 interacts with SLC25A10 (physical association). coimmunoprecipitation, epithelial cell, embryonic kidney cell line, PMID 23798571; affinity chromatography technology, PMID 23798571
ADRB2 interacts with SLC25A11 (physical association). coimmunoprecipitation, epithelial cell, embryonic kidney cell line, PMID 23798571; affinity chromatography technology, PMID 23798571
ADRB2 interacts with SLC25A13 (physical association). coimmunoprecipitation, epithelial cell, embryonic kidney cell line, PMID 23798571; affinity chromatography technology, PMID 23798571
ADRB2 interacts with SLC25A3 (physical association). coimmunoprecipitation, epithelial cell, embryonic kidney cell line, PMID 23798571; affinity chromatography technology, PMID 23798571
ADRB2 interacts with SLC25A5 (physical association). coimmunoprecipitation, epithelial cell, embryonic kidney cell line, PMID 23798571; affinity chromatography technology, PMID 23798571
ADRB2 interacts with SLC25A6 (physical association). coimmunoprecipitation, epithelial cell, embryonic kidney cell line, PMID 23798571; affinity chromatography technology, PMID 23798571
ADRB2 interacts with SLC39A14 (physical association). coimmunoprecipitation, epithelial cell, embryonic kidney cell line, PMID 23798571; affinity chromatography technology, PMID 23798571
ADRB2 interacts with SLC3A2 (physical association). coimmunoprecipitation, epithelial cell, embryonic kidney cell line, PMID 23798571
ADRB2 interacts with SLC9A3R2 (physical association). far western blotting, PMID 9671706; coimmunoprecipitation, epithelial cell, embryonic kidney cell line, PMID 23798571; affinity chromatography technology, PMID 23798571
ADRB2 interacts with SLIRP (physical association). coimmunoprecipitation, epithelial cell, embryonic kidney cell line, PMID 23798571; affinity chromatography technology, PMID 23798571
ADRB2 interacts with SPTLC1 (physical association). coimmunoprecipitation, epithelial cell, embryonic kidney cell line, PMID 23798571; affinity chromatography technology, PMID 23798571
ADRB2 interacts with SRPRB (physical association). coimmunoprecipitation, epithelial cell, embryonic kidney cell line, PMID 23798571; affinity chromatography technology, PMID 23798571
ADRB2 interacts with SSR4 (physical association). coimmunoprecipitation, epithelial cell, embryonic kidney cell line, PMID 23798571; affinity chromatography technology, PMID 23798571
ADRB2 interacts with STK38L (physical association). coimmunoprecipitation, epithelial cell, embryonic kidney cell line, PMID 23798571
ADRB2 interacts with STOML2 (physical association). coimmunoprecipitation, epithelial cell, embryonic kidney cell line, PMID 23798571
ADRB2 interacts with SYNJ2BP (physical association). coimmunoprecipitation, epithelial cell, embryonic kidney cell line, PMID 23798571; affinity chromatography technology, PMID 23798571
ADRB2 interacts with TARDBP (physical association). coimmunoprecipitation, epithelial cell, embryonic kidney cell line, PMID 23798571; affinity chromatography technology, PMID 23798571
ADRB2 interacts with TFRC (physical association). coimmunoprecipitation, epithelial cell, embryonic kidney cell line, PMID 23798571; affinity chromatography technology, PMID 23798571
ADRB2 interacts with TIMM50 (physical association). coimmunoprecipitation, epithelial cell, embryonic kidney cell line, PMID 23798571; affinity chromatography technology, PMID 23798571
ADRB2 interacts with TM9SF3 (physical association). coimmunoprecipitation, epithelial cell, embryonic kidney cell line, PMID 23798571; affinity chromatography technology, PMID 23798571
ADRB2 interacts with TMEM33 (physical association). coimmunoprecipitation, epithelial cell, embryonic kidney cell line, PMID 23798571; affinity chromatography technology, PMID 23798571
ADRB2 interacts with TMX1 (physical association). coimmunoprecipitation, epithelial cell, embryonic kidney cell line, PMID 23798571; affinity chromatography technology, PMID 23798571
ADRB2 interacts with TRAP1 (physical association). coimmunoprecipitation, epithelial cell, embryonic kidney cell line, PMID 23798571
ADRB2 interacts with TTN (physical association). coimmunoprecipitation, epithelial cell, embryonic kidney cell line, PMID 23798571; affinity chromatography technology, PMID 23798571
ADRB2 interacts with TUBA1A (physical association). coimmunoprecipitation, epithelial cell, embryonic kidney cell line, PMID 23798571
ADRB2 interacts with TUBA1B (physical association). coimmunoprecipitation, epithelial cell, embryonic kidney cell line, PMID 23798571
ADRB2 interacts with TUBB (physical association). coimmunoprecipitation, epithelial cell, embryonic kidney cell line, PMID 23798571; affinity chromatography technology, PMID 23798571
ADRB2 interacts with TUFM (physical association). coimmunoprecipitation, epithelial cell, embryonic kidney cell line, PMID 23798571; affinity chromatography technology, PMID 23798571
ADRB2 interacts with UBXN8 (physical association). coimmunoprecipitation, epithelial cell, embryonic kidney cell line, PMID 23798571; affinity chromatography technology, PMID 23798571
ADRB2 interacts with UFD1L (physical association). coimmunoprecipitation, epithelial cell, embryonic kidney cell line, PMID 23798571; affinity chromatography technology, PMID 23798571
ADRB2 interacts with UQCRC2 (physical association). coimmunoprecipitation, epithelial cell, embryonic kidney cell line, PMID 23798571; affinity chromatography technology, PMID 23798571
ADRB2 interacts with VCP (physical association). coimmunoprecipitation, epithelial cell, embryonic kidney cell line, PMID 23798571; affinity chromatography technology, PMID 23798571
CFTR interacts with ADRB2 (physical association). coimmunoprecipitation, epithelial cell of lung, lung adenocarcinoma cell line, PMID 12502786
SLC9A3R1 interacts with ADRB2 (physical association). anti tag coimmunoprecipitation, epithelial cell, embryonic kidney cell line, PMID 10499588; pull down, PMID 9560162; affinity chromatography technology, PMID 11526121; x-ray crystallography, PMID 11882663; pull down, PMID 15452121
SNX1 interacts with ADRB2 (physical association). pull down, PMID 15452121
SRC interacts with ADRB2 (physical association). anti bait coimmunoprecipitation, PMID 17170700; affinity chromatography technology, PMID 11013230; anti tag coimmunoprecipitation, fibroblast, kidney, PMID 11013230